Relations of Homo sapiens SNX11 in Comparative Toxicogenomics Database, through Pathway Commons
Gene-to-gene relations here were derived automatically, often by joining two papers through a shared chemical. They need not mean that one gene acts on the other.

SNX11 is affected by CGP 52608 [PMID 28238834]; FR900359 [PMID 37730182]; N(alpha)-methyl-L-tryptophan [PMID 31054353]; Vincristine [PMID 23649840]; all-trans-retinoic acid [PMID 33167477]; cyclosporin A [PMID 25562108]; rotenone [PMID 33512557]; urethane [PMID 28818685].
SNX11 is in a complex with RORA.